Relations of Homo sapiens COX6A1P2 in Comparative Toxicogenomics Database, through Pathway Commons

COX6A1P2 is affected by methylparaben [PMID 31745603].